Target: hsa-miR-132*
Organism: Homo sapiens
Identifier: MIMAT0004594

Regulation collected from pathway and interaction resources:
CREB1 (Cyclic AMP-responsive element-binding protein 1) induces transcription of hsa-miR-132* [TransmiR; PMID 17994015, 21059906, 21868695, 21892154, 22916239, 25617893, 27294355, 27634380]
AHR (Aryl hydrocarbon receptor) induces transcription of hsa-miR-132* [TransmiR; PMID 25617893, 26377202]
REST (RE1-silencing transcription factor) represses transcription of hsa-miR-132* [ENCODE, TransmiR; PMID 24728992, 25132384]
EGR1 (Early growth response protein 1) regulates transcription of hsa-miR-132* [ENCODE, TransmiR; PMID 20811575]
GNRH1 (Progonadoliberin-1) induces transcription of hsa-miR-132* [TransmiR; PMID 21372146]
HLF (Transcription factor HLF) induces transcription of hsa-miR-132* [TransmiR; PMID 27522003]
KLF8 (Krueppel-like factor 8) represses transcription of hsa-miR-132* [TransmiR; PMID 27294355]
RELA (Transcription factor p65) induces transcription of hsa-miR-132* [TransmiR; PMID 25601191]
SP1 (Transcription factor Sp1) induces transcription of hsa-miR-132* [TransmiR; PMID 21665894]
USF1 (Upstream stimulatory factor 1) induces transcription of hsa-miR-132* [TransmiR; PMID 24661879]